Possible Homo sapiens genes, matched automatically to the figure's text: NGF, GDNF, NOS3, SPHK2, RET, SYP, AKT1, MTOR

Caption: A proposed model for the metabolic effects of L-norvaline in the 3×Tg-AD mouse brain.The treatment leads to reduced quantities of Aβ fibrils and prefibrillar oligomers (Aβo), which is caused by a decline in the levels of amyloid precursor protein (APP) but not beta-secretase 1 (BACE-1). L-Norvaline treatment reduces microglial density and shifts their phenotype from activated to resting, which, in turn, decreases the levels of tumor necrosis factor-α (TNFα), reduces synaptic pruning and increases spine density. L-Norvaline is a substrate of branched-chain amino acid aminotransferase (BCAT), which produces glutamate as the main product. The overproduction of glutamate leads to an increase in the expression levels of vesicular glutamate transporter 1 and 3 (VGLUT-1 and VGLUT-3, respectively), synaptophysin (SYP), synaptotagmins (SYTs). TNFα activates the mechanistic target of rapamycin (mTOR) pathway. L-Norvaline also reduces the levels of RAC-alpha protein-serine/threonine kinase (Akt1) and inhibits ribosomal protein S6 kinase beta-1 (S6K1). Nerve growth factor (NGF) binding to high affinity nerve growth factor receptor (TrkA) (which shows increased levels of expression in the L-Norvaline treated mice) causes the phosphorylation of TrkA and activation of multiple preventing apoptosis signaling pathways. Glial cell-derived neurotrophic factor (GDNF) binds to a multi-component receptor (GDNFRα1 and RET), which induces cell survival mechanisms. The levels of RET are escalated in the L-norvaline treated mice. Additionally, neural cell adhesion molecule (NCAM), (which is elevated by the treatment as well) serves as a second signaling receptor for GDNF. L-Norvaline increases the levels of sphingosine kinase 2 (SPHK2), which leads to an escalation of the neuroprotective factor sphingosine 1-phosphate (S1P) levels. Finally, L-norvaline increases the levels of superoxide dismutase [Cu-Zn] (SOD), and phosphatidylinositol 3-kinase regulatory subunit alpha (PIK3R1). Red arrows represent elevated levels, and blue arrows designate reduced levels compared to the vehicle-treated controls.
Paper: L-Norvaline, a new therapeutic agent against Alzheimer’s disease. Baruh Polis, et al. Neural Regen Res. 2019 Sep;14(9):1562-1572. PMC6557086, Figure 6
Pathway figure: L-Norvaline, a new therapeutic agent against Alzheimer’s disease.
